Relations of Homo sapiens SLC25A21-AS1 in Comparative Toxicogenomics Database, through Pathway Commons
Gene-to-gene relations here were derived automatically, often by joining two papers through a shared chemical. They need not mean that one gene acts on the other.

SLC25A21-AS1 has its expression controlled by NOG [PMID 27188386].
SLC25A21-AS1 is affected by N,N-diethyl-m-toluamide [PMID 28991164]; butanal [PMID 26079696]; cisplatin [PMID 27392435]; dorsomorphin [PMID 27188386]; fipronil [PMID 28991164]; mercury dibromide [PMID 26272509, 27188386]; methylmercury chloride [PMID 28001369]; nickel atom [PMID 24768652, 25583101]; phenylmercury acetate [PMID 26272509, 27188386]; sodium dodecyl sulfate [PMID 31734321]; trichostatin A [PMID 26272509, 27188386].